A biosynthetic gene cluster
Organism: Penicillium brocae MA-231 (NCBI taxon 201291)
Biosynthetic class: terpene, Hemiterpene (precursor DMAPP; prenyltransferases pbaE)
Locus: LC747004.1, positions 1-20646. Evidence linking the locus to the compound: Heterologous expression [doi:10.1002/anie.202403963]; In vitro expression [doi:10.1002/anie.202403963]
Annotation: completeness complete, quality high, entry pending.

Genes, in cluster order
- pbaA (BDW46082.1): PLP-dependent aminotransferase. predicted role: biosynthetic, additional; domain order Aminotran_3
- pbaB (BDW46083.1): P450 monooxygenase. predicted role: biosynthetic, additional; domains p450
- pbaC (BDW46084.1): PLP-dependent decarboxylase. predicted role: biosynthetic, additional; domain order Aminotran_1_2
- pbaD (BDW46085.1): glutamine synthetase like
- pbaE (BDW46086.1): prenyltransferase. predicted role: biosynthetic; domains dmat
- pbaF (BDW46087.1): hypothetical protein
- pbaG (BDW46088.1): putative transcription-related protein
- pbaH (BDW46089.1): MFS transporter. predicted role: transport

References: doi:10.1002/anie.202403963

This cluster makes (+)-(S)-penindolene A, (-)-(R)-penindolene A, (+)-(S)-penindolene B, (-)-(R)-penindolene B and 4 more (MIBiG BGC0003088).

Compounds
- (+)-(S)-penindolene A: C19H24N2O4, 344.1736 Da; class Terpenoid-alkaloid, Tryptophan-derived, Hemiterpenoid; moieties L-Trp, prenyl group, L-Glu; SMILES O=C(C(C)(C)C=C)NC1=C(C(CCN2C(CC[C@@H]2O)=O)=O)C=CC=C1; structure evidence: NMR [doi:10.1002/anie.202403963]; X-ray crystallography [doi:10.1002/anie.202403963]; Mass spectrometry [doi:10.1002/anie.202403963]
- (-)-(R)-penindolene A: C19H24N2O4, 344.1736 Da; class Terpenoid-alkaloid, Tryptophan-derived, Hemiterpenoid; moieties L-Trp, prenyl group, L-Glu; SMILES O=C(C(C)(C)C=C)NC1=C(C(CCN2C(CC[C@H]2O)=O)=O)C=CC=C1; structure evidence: NMR [doi:10.1002/anie.202403963]; Mass spectrometry [doi:10.1002/anie.202403963]; X-ray crystallography [doi:10.1002/anie.202403963]
- (+)-(S)-penindolene B: C20H26N2O4, 358.1893 Da; class Terpenoid-alkaloid, Tryptophan-derived, Hemiterpenoid; SMILES O=C(C(C)(C)C=C)NC1=C(C(CCN2C(CC[C@@H]2OC)=O)=O)C=CC=C1; structure evidence: NMR [doi:10.1002/anie.202403963]; Mass spectrometry [doi:10.1002/anie.202403963]
- (-)-(R)-penindolene B: C20H26N2O4, 358.1893 Da; class Terpenoid-alkaloid, Tryptophan-derived, Hemiterpenoid; SMILES O=C(C(C)(C)C=C)NC1=C(C(CCN2C(CC[C@H]2OC)=O)=O)C=CC=C1; structure evidence: NMR [doi:10.1002/anie.202403963]; Mass spectrometry [doi:10.1002/anie.202403963]
- (+)-(S)-penindolene C: C19H24N2O2, 312.1838 Da; class Terpenoid-alkaloid, Tryptophan-derived, Hemiterpenoid; SMILES CC(C=C)(C)C1=CC2=C(CCN3C(CC[C@@H]3O)=O)C=CC=C2N1; structure evidence: NMR [doi:10.1002/anie.202403963]; Mass spectrometry [doi:10.1002/anie.202403963]
- (-)-(R)-penindolene C: C19H24N2O2, 312.1838 Da; class Terpenoid-alkaloid, Tryptophan-derived, Hemiterpenoid; SMILES CC(C=C)(C)C1=CC2=C(CCN3C(CC[C@H]3O)=O)C=CC=C2N1; structure evidence: NMR [doi:10.1002/anie.202403963]; Mass spectrometry [doi:10.1002/anie.202403963]
- (+)-(S)-penindolene D: C20H26N2O2, 326.1994 Da; class Terpenoid-alkaloid, Tryptophan-derived, Hemiterpenoid; SMILES CC(C=C)(C)C1=CC2=C(CCN3C(CC[C@@H]3OC)=O)C=CC=C2N1; structure evidence: NMR [doi:10.1002/anie.202403963]; X-ray crystallography [doi:10.1002/anie.202403963]; Mass spectrometry [doi:10.1002/anie.202403963]
- (-)-(R)-penindolene D: C20H26N2O2, 326.1994 Da; class Terpenoid-alkaloid, Tryptophan-derived, Hemiterpenoid; SMILES CC(C=C)(C)C1=CC2=C(CCN3C(CC[C@H]3OC)=O)C=CC=C2N1; structure evidence: NMR [doi:10.1002/anie.202403963]; X-ray crystallography [doi:10.1002/anie.202403963]; Mass spectrometry [doi:10.1002/anie.202403963]